punicic acid
Rattus norvegicus, Comparative Toxicogenomics Database, MeSH C519714

Punicic acid results in decreased activity of protein:
- Cat, Gsr (PMID 23422533)

Interactions in context:
- punicic acid inhibits the reaction [sodium arsenite results in decreased activity of CAT protein] (PMID 20851731, 21382362)

Effects on cell and tissue processes:
- punicic acid inhibits the reaction [sodium arsenite affects cholesterol homeostasis], in Kidney (PMID 23422533)
- punicic acid inhibits the reaction [[sodium arsenite affects cholesterol homeostasis] which results in increased abundance of Cholesterol], in Kidney (PMID 23422533)
- punicic acid inhibits the reaction [sodium arsenite affects creatinine metabolic process], in Plasma (PMID 23422533)
- punicic acid inhibits the reaction [[sodium arsenite affects creatinine metabolic process] which results in increased abundance of Creatinine], in Plasma (PMID 23422533)
- punicic acid inhibits the reaction [sodium arsenite affects fatty acid homeostasis], in Kidney (PMID 23422533)
- punicic acid inhibits the reaction [[sodium arsenite affects fatty acid homeostasis] which results in decreased abundance of Docosahexaenoic Acids], in Kidney (PMID 23422533)
- punicic acid inhibits the reaction [[sodium arsenite affects fatty acid homeostasis] which results in decreased abundance of Eicosapentaenoic Acid], in Kidney (PMID 23422533)
- punicic acid inhibits the reaction [[sodium arsenite affects fatty acid homeostasis] which results in decreased abundance of gamma-Linolenic Acid], in Kidney (PMID 23422533)
- punicic acid inhibits the reaction [[sodium arsenite affects fatty acid homeostasis] which results in decreased abundance of Linoleic Acid], in Kidney (PMID 23422533)
- punicic acid inhibits the reaction [[sodium arsenite affects fatty acid homeostasis] which results in increased abundance of 13,16-docosadienoic acid], in Kidney (PMID 23422533)
- punicic acid inhibits the reaction [[sodium arsenite affects fatty acid homeostasis] which results in increased abundance of Arachidonic Acid], in Kidney (PMID 23422533)
- punicic acid inhibits the reaction [sodium arsenite affects glutathione metabolic process], in Plasma (PMID 20851731)
- punicic acid inhibits the reaction [sodium arsenite affects glutathione metabolic process], in Liver (PMID 20851731)
- punicic acid inhibits the reaction [sodium arsenite affects glutathione metabolic process], in Erythrocytes (PMID 20851731)
- punicic acid inhibits the reaction [sodium arsenite affects glutathione metabolic process], in Kidney (PMID 23422533)
- punicic acid inhibits the reaction [[sodium arsenite affects glutathione metabolic process] which results in decreased abundance of Glutathione], in Kidney (PMID 23422533)
- punicic acid inhibits the reaction [sodium arsenite results in increased lipid oxidation], in Kidney (PMID 23422533)
- punicic acid inhibits the reaction [[sodium arsenite results in increased lipid oxidation] which results in increased abundance of Malondialdehyde], in Kidney (PMID 23422533)
- punicic acid inhibits the reaction [sodium arsenite results in increased membrane lipid catabolic process], in Erythrocytes (PMID 20851731)
- punicic acid inhibits the reaction [sodium arsenite results in increased membrane lipid catabolic process], in Liver (PMID 20851731)
- punicic acid inhibits the reaction [sodium arsenite results in increased membrane lipid catabolic process], in Plasma (PMID 20851731)
- punicic acid inhibits the reaction [sodium arsenite affects negative regulation of catalase activity], in Plasma (PMID 20851731)
- punicic acid inhibits the reaction [sodium arsenite affects negative regulation of catalase activity], in Liver (PMID 20851731)
- punicic acid inhibits the reaction [sodium arsenite affects negative regulation of catalase activity], in Erythrocytes (PMID 20851731)
- punicic acid inhibits the reaction [sodium arsenite affects negative regulation of glutathione peroxidase activity], in Plasma (PMID 20851731)
- punicic acid inhibits the reaction [sodium arsenite affects negative regulation of glutathione peroxidase activity], in Liver (PMID 20851731)
- punicic acid inhibits the reaction [sodium arsenite affects negative regulation of glutathione peroxidase activity], in Erythrocytes (PMID 20851731)
- punicic acid inhibits the reaction [sodium arsenite affects negative regulation of superoxide dismutase activity], in Liver (PMID 20851731)
- punicic acid inhibits the reaction [sodium arsenite affects negative regulation of superoxide dismutase activity], in Plasma (PMID 20851731)
- punicic acid inhibits the reaction [sodium arsenite affects negative regulation of superoxide dismutase activity], in Erythrocytes (PMID 20851731)
- punicic acid inhibits the reaction [sodium arsenite affects phospholipid homeostasis], in Kidney (PMID 23422533)
- punicic acid inhibits the reaction [[sodium arsenite affects phospholipid homeostasis] which results in decreased abundance of Phospholipids], in Kidney (PMID 23422533)
- punicic acid inhibits the reaction [sodium arsenite affects positive regulation of DNA catabolic process], in Leukocytes (PMID 20851731)
- punicic acid inhibits the reaction [sodium arsenite results in decreased positive regulation of glutathione peroxidase activity], in Kidney (PMID 23422533)
- punicic acid inhibits the reaction [sodium arsenite affects positive regulation of nitric-oxide synthase activity], in Plasma (PMID 20851731)
- punicic acid inhibits the reaction [sodium arsenite affects positive regulation of nitric-oxide synthase activity], in Liver (PMID 20851731)
- punicic acid inhibits the reaction [sodium arsenite results in increased positive regulation of nitric-oxide synthase activity], in Kidney (PMID 23422533)
- punicic acid inhibits the reaction [sodium arsenite results in decreased positive regulation of superoxide dismutase activity], in Kidney (PMID 23422533)
- punicic acid inhibits the reaction [sodium arsenite results in increased protein oxidation], in Kidney (PMID 23422533)
- punicic acid inhibits the reaction [sodium arsenite affects response to oxidative stress], in Leukocytes (PMID 20851731)
